MNXR162054: Phospholipid: diacylglycerol acyltransferase (16:0/16:0/18:3(6Z,9Z,12Z))

Reaction: Phosphatidylethanolamine(18:0/18:3(6Z,9Z,12Z)) + 1,2-dihexadecanoyl-sn-glycerol = Triacylglycerol (16:0/16:0/18:3(6Z,9Z,12Z)) + 1-octadecanoyl-sn-glycero-3-phosphoethanolamine
Not balanced or not checked.
Compounds:
- Phosphatidylethanolamine(18:0/18:3(6Z,9Z,12Z)) (MNXM1093871; biggM:pe180183n6)
- 1,2-dihexadecanoyl-sn-glycerol (MNXM3132; chebi:82929), C35H68O5, charge 0, SMILES CCCCCCCCCCCCCCCC(=O)OC[C@H](CO)OC(=O)CCCCCCCCCCCCCCC
- Triacylglycerol (16:0/16:0/18:3(6Z,9Z,12Z)) (MNXM1094175; biggM:tag160160183n6)
- 1-octadecanoyl-sn-glycero-3-phosphoethanolamine (MNXM722840; chebi:75036), C23H48NO7P, charge 0, SMILES CCCCCCCCCCCCCCCCCC(=O)OC[C@@H](O)COP(=O)([O-])OCC[NH3+]

The same reaction in each source database:
- BiGG PLDAGAT_PALM_PALM_GLNA_PE_12_c (Phospholipid: diacylglycerol acyltransferase (16:0/16:0/18:3(6Z,9Z,12Z))): 1-Acyl-sn-glycero-3-phosphoethanolamine (n-C18:0) + Triacylglycerol (16:0/16:0/18:3(6Z,9Z,12Z)) = 1,2-Diacyl-sn-glycerol (dihexadecanoyl, n-C16:0) + Phosphatidylethanolamine(18:0/18:3(6Z,9Z,12Z))
